N-acetylphenylalanine
Mus musculus, Comparative Toxicogenomics Database, MeSH C044228

Interactions in context:
- NR1I2 protein affects the abundance of N-acetylphenylalanine (PMID 38971454)
